fonsecin B (cpd37439) in ModelSEED biochemistry

formula C16H16O6, charge 0; SMILES COc1cc(OC)c2c(O)c3c(cc2c1)OC(C)(O)CC3=O; InChIKey ZYTKFYQKQVYVMW-UHFFFAOYSA-N

Synonyms: 2,5-dihydroxy-6,8-dimethoxy-2-methyl-2,3-dihydro-4H-benzo[g]chromen-4-one; 2,5-dihydroxy-6,8-dimethoxy-2-methyl-2,3-dihydro-4H-naphtho[2,3-b]pyran-4-one; 2,5-dihydroxy-6,8-dimethoxy-2-methyl-2.3-dihydrobenzo[g]chromen-4-one; TMC 256 B2; TMC-256B2; TMC256B2; fonsecin monomethyl ether

ChEBI 133825

Consumed in:
- NADPH + O2 + H+ + 2 fonsecin B => 2 H2O + NADP + bifonsecin B (rxn55329)
- NADPH + O2 + H+ + 2 fonsecin B => 2 H2O + NADP + aurasperone B (rxn55330)